Organism: Homo sapiens
EC: 3.1.-.-
Specific function: Serine hydrolase whose substrates have not been identified yet (PubMed:19329999, PubMed:20080647). May negatively regulate basal or autocrine TGF-beta signaling by suppressing SMAD2-SMAD3 phosphorylation (PubMed:20080647). May play a role in the transformation process due to its capacity to confer resistance to the growth-inhibitory effects of TGF-beta through interaction with RB1 and the subsequent displacement of E2F1 (PubMed:9697699).
Domains: Ser_hydrolase (PF06821)

## Associated metabolites
TGF-beta

## Gene Ontology
Biological process: regulation of cell proliferation
Cellular component: nucleoplasm
Molecular function: hydrolase activity

## References
PMID 15489334, PMID 11780052, PMID 17974005, PMID 21269460, PMID 24275569, PMID 9697699, PMID 12296629, PMID 19329999, PMID 20080647, PMID 21689726

Protein: Serine hydrolase RBBP9 (gene RBBP9, UniProt O75884, HMDBP14479); also called B5T-overexpressed gene protein, Retinoblastoma-binding protein 10, Retinoblastoma-binding protein 9, Protein BOG, RBBP-10, RBBP-9